A compound

[Properties]
  Formula: C13H10O3
  Exact mass: 214.063
  Mol weight: 214.2167

Name of this compound: 2,2'-Dihydroxybenzophenone
KEGG compound C14284

[Cross-references]
  CAS: 835-11-0
  PubChem: 17395284
  ChEBI: 34209
  NIKKAJI: J133.560J
